DNA damage-regulated autophagy modulator protein 1
KEGG ortholog K21955
Symbol: DRAM1

Functional classification
* KEGG Orthology (KO) > Brite Hierarchies > Protein families: genetic information processing > Membrane trafficking
* Membrane trafficking > Endosome - Lysosome transport > Others > Others

Genes in model organisms
* Homo sapiens (human): DRAM1
* Mus musculus (house mouse): Dram1
* Rattus norvegicus (rat): Dram1
* Danio rerio (zebrafish): dram1

References
* Crighton D et al. DRAM, a p53-induced modulator of autophagy, is critical for apoptosis. Cell 126:121-34 (2006) doi:10.1016/j.cell.2006.05.034
